Regulon: Zur regulon
Organism: Staphylococcus capitis SK14
Source: RegPrecise 3
Regulator type: Transcription factor
Regulation mode: repressor
Size: 11 genes in 9 operons
Method: comparative genomics reconstruction; positions are relative to the first gene's start codon
Biological process: Zinc homeostasis
Effector: Zinc ion, (Zn2+)
Regulator family: FUR
Regulator locus tag: STACA0001_1792
Regulog: Zur - Staphylococcaceae

Regulated operons:
Operon znuC-znuB-zur
  Site: TTAGTCGTAAACATTACTATTTA at -66 (score 6.1)
  znuC (STACA0001_1794): Zinc ABC transporter, ATP-binding protein ZnuC
  znuB (STACA0001_1793): Zinc ABC transporter, inner membrane permease protein ZnuB
  zur (STACA0001_1792): Zinc homeostasis transcriptional regulator Zur, Fur family
Operon zinT
  Site: TAAATCGTAATAATTACTATTTA at -34 (score 7.3)
  zinT (STACA0001_1070): Candidate zinc-binding lipoprotein ZinT
Operon yciC
  Site: TAAAACGTAATAATTACTATTTA at -43 (score 7.1)
  yciC (STACA0001_1465): Putative metal chaperone, involved in Zn homeostasis, GTPase of COG0523 family
Operon Sca_0100
  Site: TAAATCGTAATAATTTCGATTGG at -33 (score 6.1)
  Sca_0100 (STACA0001_0760): putative alkylmercury lyase
Operon SA2203
  Site: TAAATAGTAATTATTACGATTTA at -145 (score 7.3)
  SA2203 (STACA0001_1062): putative MFS family major facilitator transporter
Operon SA0806
  Site: TAAATAGTAATTATTTCGATTTA at -52 (score 6.8)
  SA0806 (STACA0001_0181): hypothetical protein
Operon rpsN2
  Site: TAAAACGTAATAATTACGATTTA at -42 (score 7.2)
  rpsN2 (STACA0001_1579): 30S ribosomal protein S14
Operon rpmG2
  Site: TAAATCGTAAGAATTCCTAACAA at -43 (score 5.3)
  rpmG2 (STACA0001_1578): 50S ribosomal protein L33
Operon znuA
  Site: ATAAACGAAATAATTACGCTTTG at -36 (score 5.3)
  znuA (STACA0001_0989): Zinc ABC transporter, periplasmic-binding protein ZnuA
